N1-methyladenine (cpd27621) in ModelSEED biochemistry

formula C6H8N5, charge 1, mass 149.0; SMILES Cn1cnc2[nH]cnc2c1=[NH2+]; InChIKey SATCOUWSAZBIJO-UHFFFAOYSA-O

Synonyms: m1A

MetaCyc N1-METHYLADENINE

Formed in:
- H2O + 1-Methyladenosine <=> D-Ribose + N1-methyladenine (rxn45941, EC 3.2.2.13)
Consumed in:
- O2 + 2-Oxoglutarate + N1-methyladenine => CO2 + Succinate + Formaldehyde + H+ + Adenine (rxn26485, EC 1.14.11.33)